PIDD1 (Homo sapiens): relations recorded in Comparative Toxicogenomics Database
Pathway Commons computed the links between genes from records about chemicals. Many just mean that two genes share a chemical or a treatment in the cited papers.

PIDD1 has its expression controlled by NOG [PMID 27188386].
PIDD1 is affected by (+)-catechin [PMID 24763279]; (S)-colchicine [PMID 24211769]; (S)-naringenin [PMID 36235125]; 17beta-estradiol [PMID 31614463]; Arsenic [PMID 25304211]; Copper [PMID 16246896, 30911355]; N(alpha)-methyl-L-tryptophan [PMID 31054353]; Resveratrol [PMID 26341291]; adefovir pivoxil [PMID 25596134]; adenine [PMID 24211769]; aflatoxin B1 [PMID 19770486, 20106945, 22100608, 34214637]; all-trans-retinoic acid [PMID 33167477]; aristolochic acid A [PMID 33212167]; avobenzone [PMID 31016361]; beauvericin [PMID 29203277]; benzo[a]pyrene [PMID 20106945, 21632981, 21873647, 22228805, 27901495]; benzo[a]pyrene diol epoxide I [PMID 20382639]; bisphenol A [PMID 31601247, 36235125]; caffeine [PMID 35688186]; calcitriol [PMID 21592394]; cannabidiol [PMID 30096889]; chelator [PMID 30911355]; chloroacetaldehyde [PMID 25596134]; cidofovir anhydrous [PMID 25596134]; cisplatin [PMID 15983031, 21532991, 25596134, 27392435, 27594783].
PIDD1 is affected by copper(II) sulfate [PMID 19549813]; cyclosporin A [PMID 22147139]; diazinon [PMID 22964155]; dioxygen [PMID 25596134]; dorsomorphin [PMID 27188386]; ethyl methanesulfonate [PMID 23649840]; formaldehyde [PMID 23649840]; ifosfamide [PMID 25596134]; leptomycin B [PMID 20803015]; methotrexate [PMID 21678067]; methyl methanesulfonate [PMID 23649840]; methylarsonous acid [PMID 23487506]; ozone [PMID 35430440]; paracetamol [PMID 22230336, 33387578]; phenylmercury acetate [PMID 26272509, 27188386]; quercetin [PMID 21632981]; quercitrin [PMID 25193878]; sodium arsenite [PMID 34032870]; sunitinib [PMID 31533062]; tert-butyl hydroperoxide [PMID 27509014]; testosterone [PMID 21592394]; tris(2-butoxyethyl) phosphate [PMID 29024780]; tunicamycin [PMID 22378314]; urethane [PMID 28818685]; valproic acid [PMID 25979313, 29154799].